AMP biosynthesis via de novo pathway in Enterococcus faecalis (strain ATCC 700802 / V583)

Class: Purine metabolism

Sub-pathway: AMP from IMP
Step 1 of 2: Adenylosuccinate synthetase, gene purA (EF_0014), UniProt Q839Y4, EC 6.3.4.4
  IMP + L-aspartate + GTP = N(6)-(1,2-dicarboxyethyl)-AMP + GDP + phosphate + 2 H(+) [RHEA:15753]
  Cofactors: Mg(2+)
  Location: Cytoplasm
  Function: Plays an important role in the de novo pathway of purine nucleotide biosynthesis. Catalyzes the first committed step in the biosynthesis of AMP from IMP.
  Evidence for the pathway: by sequence model
